# RAD51 (RAD51 recombinase)

Organism: Homo sapiens
Source: CollecTRI2
Regulator class: other regulator or complex
Content: signed links from curated resources and from text mining of abstracts (ExTRI2); counts in brackets are statements of an increase or a decrease

Activated targets (1):
- SP1 (Sp1 transcription factor): TRRUST; PMID 18769160
